Target: KCNK5
Organism: Homo sapiens
Identifier: O95279
Protein name: Potassium channel subfamily K member 5

Regulation collected from pathway and interaction resources:
1. Signalling regulators without a cited paper, each inhibits KCNK5: KCNK3 [Wang]
2. ESR1 (Estrogen receptor) induces transcription of KCNK5 [ExTRI, HTRIdb, NTNU.Curated; PMID 21680658, 18414489]
3. NR1I2 (Nuclear receptor subfamily 1 group I member 2) induces transcription of KCNK5 [HTRI, HTRIdb, DoRothEA confidence D; PMID 19129222]

Intercellular roles and location: cell surface, intracellular, ion channel, peripheral, receptor, transmembrane, transporter